Drug: Conivaptan (INN)
KEGG drug D07748

Properties
Formula: C32H26N4O2
Exact mass: 498.2056
Mol weight: 498.57

Efficacy
Diuretic, Vasopressin receptor antagonist

Targets
AVPR1A
AVPR2

Pathways of the targets
Neuroactive ligand-receptor interaction (hsa04080)
Vasopressin-regulated water reabsorption (hsa04962)

Metabolism
Enzyme: CYP3A

Interactions
CYP inhibition: CYP3A

Class
Cardiovascular agent
DG01506  Arginine vasopressin receptor 2 (AVPR2) antagonist
Metabolizing enzyme substrate
DG01633  CYP3A/CYP3A4 substrate
Metabolizing enzyme inhibitor
DG02852  CYP3A/CYP3A4 inhibitor

Classification
Anatomical Therapeutic Chemical (ATC) classification > C CARDIOVASCULAR SYSTEM > C03 DIURETICS > C03X OTHER DIURETICS > C03XA Vasopressin antagonists > C03XA02 Conivaptan
Drug groups > Cardiovascular agent > DG01506  Arginine vasopressin receptor 2 (AVPR2) antagonist > DG00276  Conivaptan
Drug groups > Metabolizing enzyme substrate > DG01633  CYP3A/CYP3A4 substrate > DG00276  Conivaptan
Drug groups > Metabolizing enzyme inhibitor > DG02852  CYP3A/CYP3A4 inhibitor > DG00276  Conivaptan
Target-based classification of drugs > G Protein-coupled receptors > Rhodopsin family > Vasopressin > AVPR1A
Target-based classification of drugs > G Protein-coupled receptors > Rhodopsin family > Vasopressin > AVPR2
Drug metabolizing enzymes and transporters [br08309.html] > Drug metabolizing enzymes

Comment
ATC code: C03XA02
Chemical structure group: DG00276

Cross-references
CAS: 210101-16-9
PubChem: 96024467
LigandBox: D07748
